MNXR102999: Phospholipase A2 (16:0/16:0) (phosphatidylethanolamine)

Reaction: hexadecanoate + H(+) + 1-hexadecanoyl-sn-glycero-3-phosphoethanolamine = 1,2-dihexadecanoyl-sn-glycero-3-phosphoethanolamine + H2O
Mass and charge balanced.
Compounds:
- hexadecanoate (MNXM108; chebi:7896), C16H31O2, charge -1, SMILES CCCCCCCCCCCCCCCC(=O)[O-]
- H(+) (MNXM1; mnx:PROTON), H, charge 1, SMILES [H+]
- 1-hexadecanoyl-sn-glycero-3-phosphoethanolamine (MNXM32511; chebi:73004), C21H44NO7P, charge 0, SMILES CCCCCCCCCCCCCCCC(=O)OC[C@@H](O)COP(=O)([O-])OCC[NH3+]
- 1,2-dihexadecanoyl-sn-glycero-3-phosphoethanolamine (MNXM32178; chebi:73005), C37H74NO8P, charge 0, SMILES CCCCCCCCCCCCCCCC(=O)OC[C@H](COP(=O)([O-])OCC[NH3+])OC(=O)CCCCCCCCCCCCCCC
- H2O (WATER; mnx:WATER), H2O, charge 0, SMILES [H]O[H]

The same reaction in each source database:
- BiGG PLA2PE_PALM_PALM_c (Phospholipase A2 (16:0/16:0) (phosphatidylethanolamine)): H+ + Hexadecanoate (n-C16:0) + 1-Acyl-sn-glycero-3-phosphoethanolamine (n-C16:0) = H2O H2O + Phosphatidylethanolamine (dihexadecanoyl, n-C16:0)
- BiGG PLIPA2E160pp (Phospholipase A2 (phosphatidylethanolamine, n-C16:0) (periplasm)): 1-Acyl-sn-glycero-3-phosphoethanolamine (n-C16:0) + H+ + Hexadecanoate (n-C16:0) = H2O H2O + Phosphatidylethanolamine (dihexadecanoyl, n-C16:0)
- Rhea 62100: 1,2-dihexadecanoyl-sn-glycero-3-phosphoethanolamine + H2O = 1-hexadecanoyl-sn-glycero-3-phosphoethanolamine + hexadecanoate + H(+)
- VMH PLIPA2E160: Water + phosphatidylethanolamine (dihexadecanoyl, n-C16:0) => h + Hexadecanoate (n-C16:0) + 1-Acyl-sn-glycero-3-phosphoethanolamine (n-C16:0)
